Relations of Homo sapiens INSR in PhosphoSitePlus, through Pathway Commons

INSR changes the state of IRS1 [PMID 7935386, 8530377, 11259577, 11897402, 15734146, 16307172 and 8 more]; PIK3R1 [PMID 1375946, 1381348, 1718989, 7499247, 7513258, 8383963 and 62 more].
INSR controls phosphorylation of ARHGAP5 [PMID 12705864]; BLVRA [PMID 15870194]; CALM1 [PMID 8639568, 15866726, 22659450, 22673903, 25830911]; CALM2 [PMID 8639568, 15866726, 22659450, 22673903, 25830911]; CALM3 [PMID 8639568, 15866726, 22659450, 22673903, 25830911]; CCDC88C [PMID 29487190]; DOK1 [PMID 10688886, 11551902, 14766979, 15570572, 15592455, 16094384 and 20 more]; GAB1 [PMID 9658397, 9890893, 10978177, 11323411, 11779868, 15574420 and 58 more]; IRS1 [PMID 7935386, 8530377, 11259577, 11897402, 15734146, 16307172 and 7 more]; NFKBIA [PMID 7739562, 8797825, 9252186, 9792645, 10722693, 10754328 and 9 more]; PHB1 [PMID 19238206, 19497338, 22124450, 22410782, 25814448]; PIK3R1 [PMID 8385099, 15592455, 15951569, 16497976, 16946300, 17016520 and 29 more]; PIK3R3 [PMID 7542745, 18180459, 22322096, 23882028]; PPP2CA [PMID 1325671, 10978272, 12921784, 16286244, 16387841, 17303700 and 40 more]; PTEN [PMID 18180459, 22891331, 23995781]; PTPN6 [PMID 7512963, 8114715, 12468540, 14551136, 14699166, 16464493 and 28 more].
INSR has its phosphorylation controlled by MET [PMID 1321605, 1645354, 1658004, 1689998, 1715686, 3166375 and 39 more]; PRKCA [PMID 7926007, 10819237, 12472845, 19369195].